Organism: Drosophila melanogaster

Ligands in cell-cell communication lists:
- Ms (Dromyosuppressin): listed by FlyPhoneDB, FlyPhoneDB2; other; high rank; annotation

Receptor: MsR1